PathWhiz transport with no transporter recorded (Mus musculus)

PE(14:1(9Z)/18:1(11Z)): Endoplasmic Reticulum Membrane => Mitochondrial membrane
PC(14:1(9Z)/18:1(11Z)): Endoplasmic Reticulum Membrane <=> Mitochondrial membrane
PE(14:1(9Z)/18:1(9Z)): Mitochondrial Inner Membrane => Mitochondrial membrane
PE(14:1(9Z)/18:1(9Z)): Endoplasmic Reticulum Membrane => Mitochondrial membrane
PC(14:1(9Z)/18:1(9Z)): Endoplasmic Reticulum Membrane <=> Mitochondrial membrane
PE(14:1(9Z)/18:2(9Z,12Z)): Mitochondrial Inner Membrane => Mitochondrial membrane
PE(14:1(9Z)/18:2(9Z,12Z)): Endoplasmic Reticulum Membrane => Mitochondrial membrane
PC(14:1(9Z)/18:2(9Z,12Z)): Endoplasmic Reticulum Membrane <=> Mitochondrial membrane
PE(14:1(9Z)/18:3(6Z,9Z,12Z)): Mitochondrial Inner Membrane => Mitochondrial membrane
PE(14:1(9Z)/18:3(6Z,9Z,12Z)): Endoplasmic Reticulum Membrane => Mitochondrial membrane
PC(14:1(9Z)/18:3(6Z,9Z,12Z)): Endoplasmic Reticulum Membrane <=> Mitochondrial membrane
PE(14:1(9Z)/18:3(9Z,12Z,15Z)): Mitochondrial Inner Membrane => Mitochondrial membrane
PE(14:1(9Z)/18:3(9Z,12Z,15Z)): Endoplasmic Reticulum Membrane => Mitochondrial membrane
PC(14:1(9Z)/18:3(9Z,12Z,15Z)): Endoplasmic Reticulum Membrane <=> Mitochondrial membrane
PE(14:1(9Z)/18:4(6Z,9Z,12Z,15Z)): Mitochondrial Inner Membrane => Mitochondrial membrane
PE(14:1(9Z)/18:4(6Z,9Z,12Z,15Z)): Endoplasmic Reticulum Membrane => Mitochondrial membrane
PC(14:1(9Z)/18:4(6Z,9Z,12Z,15Z)): Endoplasmic Reticulum Membrane <=> Mitochondrial membrane
PE(14:1(9Z)/20:0): Mitochondrial Inner Membrane => Mitochondrial membrane
PE(14:1(9Z)/20:0): Endoplasmic Reticulum Membrane => Mitochondrial membrane
PC(14:1(9Z)/20:0): Endoplasmic Reticulum Membrane <=> Mitochondrial membrane
PE(14:1(9Z)/20:1(11Z)): Mitochondrial Inner Membrane => Mitochondrial membrane
PE(14:1(9Z)/20:1(11Z)): Endoplasmic Reticulum Membrane => Mitochondrial membrane
PC(14:1(9Z)/20:1(11Z)): Endoplasmic Reticulum Membrane <=> Mitochondrial membrane
PE(14:1(9Z)/20:2(11Z,14Z)): Mitochondrial Inner Membrane => Mitochondrial membrane
PE(14:1(9Z)/20:2(11Z,14Z)): Endoplasmic Reticulum Membrane => Mitochondrial membrane
PC(14:1(9Z)/20:2(11Z,14Z)): Endoplasmic Reticulum Membrane <=> Mitochondrial membrane
PE(14:1(9Z)/20:3(5Z,8Z,11Z)): Mitochondrial Inner Membrane => Mitochondrial membrane
PE(14:1(9Z)/20:3(5Z,8Z,11Z)): Endoplasmic Reticulum Membrane => Mitochondrial membrane
PC(14:1(9Z)/20:3(5Z,8Z,11Z)): Endoplasmic Reticulum Membrane <=> Mitochondrial membrane
PE(14:1(9Z)/20:3(8Z,11Z,14Z)): Mitochondrial Inner Membrane => Mitochondrial membrane
PE(14:1(9Z)/20:3(8Z,11Z,14Z)): Endoplasmic Reticulum Membrane => Mitochondrial membrane
PC(14:1(9Z)/20:3(8Z,11Z,14Z)): Endoplasmic Reticulum Membrane <=> Mitochondrial membrane
PE(14:1(9Z)/20:4(5Z,8Z,11Z,14Z)): Mitochondrial Inner Membrane => Mitochondrial membrane
PE(14:1(9Z)/20:4(5Z,8Z,11Z,14Z)): Endoplasmic Reticulum Membrane => Mitochondrial membrane
PC(14:1(9Z)/20:4(5Z,8Z,11Z,14Z)): Endoplasmic Reticulum Membrane <=> Mitochondrial membrane
PE(14:1(9Z)/20:4(8Z,11Z,14Z,17Z)): Mitochondrial Inner Membrane => Mitochondrial membrane
PE(14:1(9Z)/20:4(8Z,11Z,14Z,17Z)): Endoplasmic Reticulum Membrane => Mitochondrial membrane
PC(14:1(9Z)/20:4(8Z,11Z,14Z,17Z)): Endoplasmic Reticulum Membrane <=> Mitochondrial membrane
PE(14:1(9Z)/20:5(5Z,8Z,11Z,14Z,17Z)): Mitochondrial Inner Membrane => Mitochondrial membrane
PE(14:1(9Z)/20:5(5Z,8Z,11Z,14Z,17Z)): Endoplasmic Reticulum Membrane => Mitochondrial membrane
PC(14:1(9Z)/20:5(5Z,8Z,11Z,14Z,17Z)): Endoplasmic Reticulum Membrane <=> Mitochondrial membrane
PE(14:1(9Z)/22:0): Mitochondrial Inner Membrane => Mitochondrial membrane
PE(14:1(9Z)/22:0): Endoplasmic Reticulum Membrane => Mitochondrial membrane
PC(14:1(9Z)/22:0): Endoplasmic Reticulum Membrane <=> Mitochondrial membrane
PE(14:1(9Z)/22:1(13Z)): Mitochondrial Inner Membrane => Mitochondrial membrane
PE(14:1(9Z)/22:1(13Z)): Endoplasmic Reticulum Membrane => Mitochondrial membrane
PC(14:1(9Z)/22:1(13Z)): Endoplasmic Reticulum Membrane <=> Mitochondrial membrane
PE(14:1(9Z)/22:2(13Z,16Z)): Mitochondrial Inner Membrane => Mitochondrial membrane
PE(14:1(9Z)/22:2(13Z,16Z)): Endoplasmic Reticulum Membrane => Mitochondrial membrane
PC(14:1(9Z)/22:2(13Z,16Z)): Endoplasmic Reticulum Membrane <=> Mitochondrial membrane
PE(14:1(9Z)/22:4(7Z,10Z,13Z,16Z)): Mitochondrial Inner Membrane => Mitochondrial membrane
PE(14:1(9Z)/22:4(7Z,10Z,13Z,16Z)): Endoplasmic Reticulum Membrane => Mitochondrial membrane
PC(14:1(9Z)/22:4(7Z,10Z,13Z,16Z)): Endoplasmic Reticulum Membrane <=> Mitochondrial membrane
PE(14:1(9Z)/22:5(4Z,7Z,10Z,13Z,16Z)): Mitochondrial Inner Membrane => Mitochondrial membrane
PE(14:1(9Z)/22:5(4Z,7Z,10Z,13Z,16Z)): Endoplasmic Reticulum Membrane => Mitochondrial membrane
PC(14:1(9Z)/22:5(4Z,7Z,10Z,13Z,16Z)): Endoplasmic Reticulum Membrane <=> Mitochondrial membrane
PE(14:1(9Z)/22:5(7Z,10Z,13Z,16Z,19Z)): Mitochondrial Inner Membrane => Mitochondrial membrane
PE(14:1(9Z)/22:5(7Z,10Z,13Z,16Z,19Z)): Endoplasmic Reticulum Membrane => Mitochondrial membrane
PC(14:1(9Z)/22:5(7Z,10Z,13Z,16Z,19Z)): Endoplasmic Reticulum Membrane <=> Mitochondrial membrane
PE(14:1(9Z)/22:6(4Z,7Z,10Z,13Z,16Z,19Z)): Mitochondrial Inner Membrane => Mitochondrial membrane
PE(14:1(9Z)/22:6(4Z,7Z,10Z,13Z,16Z,19Z)): Endoplasmic Reticulum Membrane => Mitochondrial membrane
PC(14:1(9Z)/22:6(4Z,7Z,10Z,13Z,16Z,19Z)): Endoplasmic Reticulum Membrane <=> Mitochondrial membrane
PE(14:1(9Z)/24:0): Mitochondrial Inner Membrane => Mitochondrial membrane
PE(14:1(9Z)/24:0): Endoplasmic Reticulum Membrane => Mitochondrial membrane
PC(14:1(9Z)/24:0): Endoplasmic Reticulum Membrane <=> Mitochondrial membrane
PE(14:1(9Z)/24:1(15Z)): Mitochondrial Inner Membrane => Mitochondrial membrane
PE(14:1(9Z)/24:1(15Z)): Endoplasmic Reticulum Membrane => Mitochondrial membrane
PC(14:1(9Z)/24:1(15Z)): Endoplasmic Reticulum Membrane <=> Mitochondrial membrane
PE(15:0/15:0): Mitochondrial Inner Membrane => Mitochondrial membrane
PE(15:0/15:0): Endoplasmic Reticulum Membrane => Mitochondrial membrane
PC(15:0/15:0): Endoplasmic Reticulum Membrane <=> Mitochondrial membrane
PE(15:0/16:0): Mitochondrial Inner Membrane => Mitochondrial membrane
PE(15:0/16:0): Endoplasmic Reticulum Membrane => Mitochondrial membrane
PC(15:0/16:0): Endoplasmic Reticulum Membrane <=> Mitochondrial membrane
PE(15:0/16:1(9Z)): Mitochondrial Inner Membrane => Mitochondrial membrane
PE(15:0/16:1(9Z)): Endoplasmic Reticulum Membrane => Mitochondrial membrane
PC(15:0/16:1(9Z)): Endoplasmic Reticulum Membrane <=> Mitochondrial membrane
PE(15:0/18:0): Mitochondrial Inner Membrane => Mitochondrial membrane
PE(15:0/18:0): Endoplasmic Reticulum Membrane => Mitochondrial membrane
PC(15:0/18:0): Endoplasmic Reticulum Membrane <=> Mitochondrial membrane
PE(15:0/18:1(11Z)): Mitochondrial Inner Membrane => Mitochondrial membrane
PE(15:0/18:1(11Z)): Endoplasmic Reticulum Membrane => Mitochondrial membrane
PC(15:0/18:1(11Z)): Endoplasmic Reticulum Membrane <=> Mitochondrial membrane
PE(15:0/18:1(9Z)): Mitochondrial Inner Membrane => Mitochondrial membrane
PE(15:0/18:1(9Z)): Endoplasmic Reticulum Membrane => Mitochondrial membrane
PC(15:0/18:1(9Z)): Endoplasmic Reticulum Membrane <=> Mitochondrial membrane
PE(15:0/18:2(9Z,12Z)): Mitochondrial Inner Membrane => Mitochondrial membrane
PE(15:0/18:2(9Z,12Z)): Endoplasmic Reticulum Membrane => Mitochondrial membrane
PC(15:0/18:2(9Z,12Z)): Endoplasmic Reticulum Membrane <=> Mitochondrial membrane
PE(15:0/18:3(6Z,9Z,12Z)): Mitochondrial Inner Membrane => Mitochondrial membrane
PE(15:0/18:3(6Z,9Z,12Z)): Endoplasmic Reticulum Membrane => Mitochondrial membrane
PC(15:0/18:3(6Z,9Z,12Z)): Endoplasmic Reticulum Membrane <=> Mitochondrial membrane
PE(15:0/18:3(9Z,12Z,15Z)): Mitochondrial Inner Membrane => Mitochondrial membrane
PE(15:0/18:3(9Z,12Z,15Z)): Endoplasmic Reticulum Membrane => Mitochondrial membrane
PC(15:0/18:3(9Z,12Z,15Z)): Endoplasmic Reticulum Membrane <=> Mitochondrial membrane
PE(15:0/18:4(6Z,9Z,12Z,15Z)): Mitochondrial Inner Membrane => Mitochondrial membrane
PE(15:0/18:4(6Z,9Z,12Z,15Z)): Endoplasmic Reticulum Membrane => Mitochondrial membrane
PC(15:0/18:4(6Z,9Z,12Z,15Z)): Endoplasmic Reticulum Membrane <=> Mitochondrial membrane
PE(15:0/20:0): Mitochondrial Inner Membrane => Mitochondrial membrane
PE(15:0/20:0): Endoplasmic Reticulum Membrane => Mitochondrial membrane
PC(15:0/20:0): Endoplasmic Reticulum Membrane <=> Mitochondrial membrane
PE(15:0/20:1(11Z)): Mitochondrial Inner Membrane => Mitochondrial membrane
PE(15:0/20:1(11Z)): Endoplasmic Reticulum Membrane => Mitochondrial membrane
PC(15:0/20:1(11Z)): Endoplasmic Reticulum Membrane <=> Mitochondrial membrane
PE(15:0/20:2(11Z,14Z)): Mitochondrial Inner Membrane => Mitochondrial membrane
PE(15:0/20:2(11Z,14Z)): Endoplasmic Reticulum Membrane => Mitochondrial membrane
PC(15:0/20:2(11Z,14Z)): Endoplasmic Reticulum Membrane <=> Mitochondrial membrane